NADP(+) = 2'-phospho-cyclic ADP-ribose + nicotinamide
Rhea reaction RHEA:38603

Participants:
- NADP(+) [NADP(3−)]: CHEBI:58349; formula C21H25N7O17P3, charge -3; SMILES NC(=O)c1ccc[n+]([C@@H]2O[C@H](COP(=O)([O-])OP(=O)([O-])OC[C@H]3O[C@@H](n4cnc5c(N)ncnc54)[C@H](OP(=O)([O-])[O-])[C@@H]3O)[C@@H](O)[C@H]2O)c1
- 2'-phospho-cyclic ADP-ribose [2'-phospho-cyclic ADP-ribose(3−)]: CHEBI:75970; formula C15H19N5O16P3, charge -3; SMILES Nc1c2ncn3c2nc[n+]1[C@@H]1O[C@H](COP(=O)([O-])OP(=O)([O-])OC[C@H]2O[C@@H]3[C@H](OP(=O)([O-])[O-])[C@@H]2O)[C@@H](O)[C@H]1O
- nicotinamide: CHEBI:17154; formula C6H6N2O, charge 0; SMILES NC(=O)c1cccnc1
Reaction SMILES (left to right): NC(=O)C1=CC=C[N+]([C@@H]2O[C@H](COP(=O)([O-])OP(=O)([O-])OC[C@H]3O[C@@H](N4C=NC5=C4N=CN=C5N)[C@H](OP(=O)([O-])[O-])[C@@H]3O)[C@@H](O)[C@H]2O)=C1>>NC1=[N+]2C=NC3=C1N=CN3[C@@H]1O[C@H](COP(=O)([O-])OP(=O)([O-])OC[C@H]3O[C@@H]2[C@H](O)[C@@H]3O)[C@@H](O)[C@H]1OP(=O)([O-])[O-].NC(=O)C1=CC=CN=C1
Status: approved, chemically balanced.
Cross-references: MetaCyc RXN-13971; KEGG R10631
Comment: RHEA:38603 part of RHEA:38599

Enzymes curated in Swiss-Prot (1 proteins, 1 organisms):
- Homo sapiens (Human): CD38, ADP-ribosyl cyclase/cyclic ADP-ribose hydrolase 1 (P28907; experimental; PMID:16690024)

Literature: PMID:16690024, PMID:11829748
